pleuromutilin biosynthetic gene cluster from Rhodocybe pseudopiperita (MIBiG BGC0002181)

Organism: Rhodocybe pseudopiperita (NCBI taxon 693819)
Biosynthetic class: terpene
Locus: LC314149.1
Annotation: completeness unknown, quality questionable.

Compounds
pleuromutilin: SMILES C=C[C@]1(C)C[C@@H](OC(=O)CO)[C@]2(C)[C@@H](C)CC[C@]3(CCC(=O)[C@H]32)[C@@H](C)[C@@H]1O; bioactivity: antibacterial at 0.1 µg/mL; database ids pubchem:46782767, npatlas:NPA033323

Genes, in cluster order
ple1 (BCI98769.1; 523 aa, + strand): putative cytochrome P450. predicted role: biosynthetic, additional; domains p450
ple2 (BCI98770.1; 377 aa, - strand): putative acetyltransferase
ple3 (BCI98771.1; 959 aa, - strand): putative terpene synthase
ple4 (BCI98772.1; 350 aa, + strand): putative prenyltransferase. predicted role: biosynthetic, additional
ple5 (BCI98773.1; 523 aa, - strand): putative cytochrome P450. predicted role: biosynthetic, additional; domains p450
ple6 (BCI98774.1; 525 aa, - strand): putative cytochrome P450. predicted role: biosynthetic, additional; domains p450
ple7 (BCI98775.1; 253 aa, + strand): putative short chain dehydrogenase. predicted role: biosynthetic, additional

References: PMID 27143514, PMID 28924980, PMID 29184068, doi:10.2174/2211352519666211130111723